Classical neuroimmune network
Critical Neurotransmitters in the Neuroimmune Network. Thomas Wesley Hodo, et al. Front Immunol. 2020;11:1869. PMC7472989, F1

Classical neuroimmune network. [Left] A feedback circuit exists between inflammatory cytokines and the hypothalamic-pituitary-adrenal (HPA) axis. Upon activation of the HPA axis and the release of adrenocorticotropic hormone (ACTH) following various physiologic or pathologic stress, adrenal cortex synthesizes glucocorticoids (GC) that can affect immune function by causing thymic involution, neutrophil (N) mobilization, eosinophil (Eo) accumulation, and myeloid and granulocyte differentiation, or polarize immune cells from inflammatory to tissue-protective non-inflamed phenotypes. GC upon binding with their receptors (GR) on macrophages (Mϕ) can switch their inflammatory cytokine secretions, such as TNFα, IFNγ and IL-1β, to tissue-protective types such as TGFβ and IL-10. [Right] Vagus nerve forms a synapse at the celiac ganglion with the adrenergic splenic nerve, which comes in contact with lymphocytes (Lym) expressing β2 adrenergic receptor (β2AR). Norepinephrine (NE) released from the adrenergic splenic nerve terminals activates β2AR that facilitates the synthesis of acetylcholine (ACh) from lymphocytes (, ). The ACh thus released activates the cognate α7 nicotinic ACh receptors (α7nAChR) on intrasplenic or extrasplenic myeloid cells. Signal transduction following ACh-induced activation of α7nAChR decreases nuclear translocation of the nuclear factor κ-light-chain-enhancer of activated B cells (NFκB), and inhibits inflammasome activity to reduce the production of inflammatory cytokines. This neuronal reflex circuit through the afferent vagus nerve, called cholinergic anti-inflammatory pathway, can attenuate the exacerbated “non-resolving inflammation” by suppressing accumulation of neutrophils and acting on Mϕ, dendritic cells (DC) and lymphocytes. It is also suggested that IL-1β receptors are present on vagal paraganglial glomus cells that can release neurotransmitters in response to hypoxemia, hypercapnia or acidosis. Downward arrows indicate a decrease in activity or number. Dotted lines indicate a feedback loop.

Automatic matches of the figure's words to Homo sapiens gene names (unchecked): GC, IL1B, IFNG
